Transcription factor: MAML1 (mastermind like transcriptional coactivator 1)
Species: Homo sapiens
Database: OmniPath curated transcription factor targets

Targets, with the resources that list them (3):
- EGR1 (early growth response 1): CollecTRI, TRRUST; PMID 23029358
- HEY1 (hes related family bHLH transcription factor with YRPW motif 1): CollecTRI, TRRUST; PMID 18503747
- TNFRSF12A (TNF receptor superfamily member 12A): CollecTRI, TRRUST; PMID 18503747
